Pathway figure: Epigenetic regulatory mechanism of MSCs and their derivatives in activating Nrf2 for the treatment of inflammatory diseases
Paper: Activation of Nrf2 with natural flavonoids and mesenchymal stromal/stem cells: mechanisms and therapeutic potential for inflammatory diseases. Fengqing Shang, et al. Stem Cell Res Ther. 2026;17(NA). PMC13037278, F3
Possible Homo sapiens genes, matched automatically to the figure's text: SMN1, GABPA, NFE2L2, LINC02702, HLA-DQA2, MSC, CORD1

Caption: The epigenetic regulatory mechanism of MSCs and their derivatives in activating Nrf2 for the treatment of inflammatory diseases. This figure provides an overview of the potential applications of MSCs derived from various tissues (such as bone, adipose tissue, umbilical cord, and dental pulp) or MSCs-derived products (e.g., exosomes or conditioned medium) in the treatment of inflammatory diseases across multiple organs (including the heart, liver, kidney, lung, brain, eye, skin, bladder and etc.) through the regulation of upstream and downstream signaling pathways of Nrf2. Pretreatment and engineering strategies-such as hypoxia mimetics, small molecule compounds, laser irradiation, and genetic editing-can further enhance the regulatory efficiency of the Nrf2 pathway via either Keap1-dependent or Keap1-independent signaling pathways, underscoring the multi-target and multi-directional regulatory role of the Nrf2 pathway in the treatment of inflammation
